Developments in Genetics: Better Management of Ovarian Cancer Patients
Developments in Genetics: Better Management of Ovarian Cancer Patients. Ovidiu-Virgil Maioru, et al. Int J Mol Sci. 2023 Nov;24(21). PMC10647767, F4

WNT/β-catenin signaling pathway

Text mining of the figure suggests these Homo sapiens genes: APC, CTNNB1, RHO
